The Asgard Archaeal 9/10 TMS Protein (AsAr9/10Pr) Family (TC 9.B.303)

Transporter Classification Database family. Class 9: Incompletely Characterized Transport Systems; subclass 9.B: Putative transport proteins.

The Asgard Archaeal 9/10 TMS Protein (AsAr9/10Pr) Family

Members of this family are found only in the 4 Asgard phyla. There may be more than one in any one of these organisms. Recognizable homologues are not found outside of these proteins. Possibly they are distantly related to the DMT superfamily (TC# 2.A.7), but this has not been proven.